IGHG1 (immunoglobulin heavy constant gamma 1 (G1m marker))
Signalling relations curated in SPIKE. Organism: Homo sapiens.

Interacts with: IGKC [PMID 11183784]; IGLC2 (IP) [PMID 16189514]; IGLC3 [PMID 9530559]; IKBKG (Y2H) [PMID 14743216, 17145710]; FCGR2B (Y2H) [PMID 17145710]; TRAF1 (Y2H) [PMID 14743216, 17145710]